USP39
Organism: Homo sapiens
Identifier: Q53GS9
Protein name: Ubiquitin carboxyl-terminal hydrolase 39

Regulation collected from pathway and interaction resources:
- ACVR1 (Activin receptor type-1) acts on USP39 [HPRD, PhosphoPoint; PMID 15761153]
- MYC (Myc proto-oncogene protein) regulates transcription of USP39 [HTRIdb; PMID 18414489]
- Binding partners, no direction known: CD2BP2 [HINT, IntAct, SPIKE; PMID 17353931, 19615732, 33961781, 35271311, 17145710]; SRPK1 [HINT, InnateDB; PMID 23602568, 32707033]

Intercellular roles and location: intracellular